Organism: Homo sapiens

Regulation collected from pathway and interaction resources:
AR (Androgen receptor) induces transcription of [this gene product] [ExTRI, HTRIdb, NTNU.Curated, ReMap, DoRothEA confidence D; PMID 21224358, 20610535]
FOXP3 (Forkhead box protein P3) regulates transcription of [this gene product] [HTRIdb; PMID 20554955]

Intercellular roles and location: intracellular, receptor

Target: INPP4B
Identifier: O15327
Protein name: Inositol polyphosphate 4-phosphatase type II